Curated chemical-gene interactions, Comparative Toxicogenomics Database
Organism: Pelophylax nigromaculatus

Effects on cell and tissue processes:
- the compound results in decreased positive regulation of neuronal action potential, in Sciatic Nerve (PMID 26038703)

Compound: isoborneol (MeSH C022871)
